MNXR130729: HIV-1 retropepsin

Reaction: His-Gln-Met-Lys-Asp-Cys (MNXM167912) + Thr-Glu-Arg-Gln-Ala (MNXM169234) = His-Gln-Met-Lys-Asp-Cys-Thr-Glu-Arg-Gln-Ala (MNXM167913) + H2O (WATER)
Not balanced or not checked.
Compounds:
- His-Gln-Met-Lys-Asp-Cys (MNXM167912; sabiorkM:26871)
- Thr-Glu-Arg-Gln-Ala (MNXM169234; sabiorkM:26870)
- His-Gln-Met-Lys-Asp-Cys-Thr-Glu-Arg-Gln-Ala (MNXM167913; sabiorkM:26872)
- H2O (WATER; mnx:WATER), H2O, charge 0, SMILES [H]O[H]
EC numbers: 3.4.23.16 (HIV-1 retropepsin)

The same reaction in each source database:
- SABIO-RK 11715: H2O + His-Gln-Met-Lys-Asp-Cys-Thr-Glu-Arg-Gln-Ala = Thr-Glu-Arg-Gln-Ala + His-Gln-Met-Lys-Asp-Cys
